Pathway figure: The protective mechanism of PHB2 against IVDDUnder inflammatory conditions in IVDD, activation of the TNF receptor (TNFR) triggers the RIPK1/RIPK3/MLKL signaling cascade, leading to necroptosis and mitochondrial damage
Paper: PHB2 mitigates intervertebral disc degeneration by modulating mitophagy to inhibit necroptosis in nucleus pulposus cells. Zhenyu Zhu, et al. iScience. 2026 Feb 20;29(2). PMC12824918, S1
Text mining of the figure suggests these Homo sapiens genes: TNFRSF1A, PINK1, PHB2, MAP1LC3A, RIPK1, RIPK3, MLKL

Caption: Schematic illustration of the protective mechanism of PHB2 against IVDDUnder inflammatory conditions in IVDD, activation of the TNF receptor (TNFR) triggers the RIPK1/RIPK3/MLKL signaling cascade, leading to necroptosis and mitochondrial damage. PHB2, in coordination with the PINK1/Parkin pathway, promotes mitophagy through the recruitment of LC3 and subsequent fusion of autophagosomes with lysosomes. This process facilitates the clearance of damaged mitochondria, thereby inhibiting necroptosis. Collectively, PHB2-mediated mitophagy preserves mitochondrial homeostasis and protects NP cells from degeneration
